A compound

Properties:
- Formula: C5H9NO2
- Exact mass: 115.0633
- Mol weight: 115.13

Reactions:
- Peptide + H2O <=> this compound + Peptide (R00135, EC 3.4.11.5)
- L-Ornithine <=> this compound + Ammonia (R00671, EC 4.3.1.12)
- this compound + NAD+ <=> 1-Pyrroline-2-carboxylate + NADH + H+ (R01246, EC 1.5.1.1, 1.5.1.49)
- this compound + NAD+ <=> (S)-1-Pyrroline-5-carboxylate + NADH + H+ (R01248, EC 1.5.1.2)
- this compound + NADP+ <=> 1-Pyrroline-2-carboxylate + NADPH + H+ (R01249, EC 1.5.1.1, 1.5.1.21)
- this compound + NADP+ <=> (S)-1-Pyrroline-5-carboxylate + NADPH + H+ (R01251, EC 1.5.1.2)
- this compound + 2-Oxoglutarate + Oxygen <=> Hydroxyproline + Succinate + CO2 (R01252, EC 1.14.11.2, 1.14.11.57)
- this compound + Quinone <=> (S)-1-Pyrroline-5-carboxylate + Hydroquinone (R01253, EC 1.5.5.2)
- this compound <=> D-Proline (R01255, EC 5.1.1.4)
- ATP + this compound + tRNA(Pro) <=> AMP + Diphosphate + L-Prolyl-tRNA(Pro) (R03661, EC 6.1.1.15)
- this compound + Peptidyl-carrier protein + ATP <=> L-Prolyl-[pcp] + AMP + Diphosphate (R06746, EC 6.2.1.53)
- this compound + 2-Oxoglutarate + Oxygen <=> cis-3-Hydroxy-L-proline + Succinate + CO2 (R09572, EC 1.14.11.28)
- L-Prolinamide + H2O <=> this compound + Ammonia (R09650, EC 3.5.1.101)
- this compound + FAD <=> (S)-1-Pyrroline-5-carboxylate + FADH2 (R10507, EC 1.5.-.-)
- L-Tryptophan + this compound + 2 ATP <=> Brevianamide F + 2 AMP + 2 Diphosphate (R10661)
- this compound + 2-Oxoglutarate + Oxygen <=> cis-4-Hydroxy-L-proline + Succinate + CO2 (R11594, EC 1.14.11.56)
- ATP + this compound <=> Diphosphate + (L-Prolyl)adenylate (R12056, EC 6.2.1.53)

Pathways:
- Arginine and proline metabolism (map00330)
- Carbapenem biosynthesis (map00332)
- Prodigiosin biosynthesis (map00333)
- Novobiocin biosynthesis (map00401)
- Staurosporine biosynthesis (map00404)
- D-Amino acid metabolism (map00470)
- Aminoacyl-tRNA biosynthesis (map00970)
- Metabolic pathways (map01100)
- Biosynthesis of secondary metabolites (map01110)
- Biosynthesis of amino acids (map01230)
- ABC transporters (map02010)
- Protein digestion and absorption (map04974)
- Mineral absorption (map04978)
- Central carbon metabolism in cancer (map05230)

Modules:
- Proline biosynthesis, glutamate => proline (M00015)
- Fumitremorgin alkaloid biosynthesis, tryptophan + proline => fumitremorgin C/A (M00786)
- Prodigiosin biosynthesis, L-proline => prodigiosin (M00837)
- Undecylprodigiosin biosynthesis, L-proline => undecylprodigiosin (M00838)
- Proline degradation, proline => glutamate (M00970)
- Proline metabolism (M00972)

Networks:
- Glycine, serine and arginine metabolism (nt06033)

Classification:
- Compounds with biological roles > Peptides > Amino acids > Common amino acids

Name of this compound: L-Proline
KEGG compound C00148
Also called: 2-Pyrrolidinecarboxylic acid

Comment:
- Same as: D00035

Cross-references:
- CAS: 147-85-3
- PubChem: 3448
- ChEBI: 17203
- KNApSAcK: C00001388
- PDB-CCD: PRO[PDBj]
- J-GLOBAL: J9.117K
